Regulon: T-box(Gly) regulon
Species: Staphylococcus saprophyticus subsp. saprophyticus ATCC 15305
Database: RegPrecise 3
Biological process: Amino acid metabolism
Effector: Gly-tRNA
Regulator family: RF00230
Regulog: T-box(Gly) - Staphylococcaceae
Regulator type: RNA regulatory element
Size: 1 genes in 1 operons
Method: comparative genomics reconstruction; positions are relative to the first gene's start codon

Regulated operons:
Operon glyS
  Element: AGTTAAAAGCGAGTG... at -181 (score 12.5)
  glyS (SSP1191): Glycyl-tRNA synthetase (EC 6.1.1.14)
